Organism: Chromohalobacter salexigens DSM 3043
Source: RegPrecise 3
Regulator type: Transcription factor
Size: 5 genes in 2 operons
Method: comparative genomics reconstruction; positions are relative to the first gene's start codon

Regulated operons:
Operon tpa
  Site: CTGTCACGGC-(12)-CTGGCTCTAT at -107 (score 7.3)
  tpa (Csal_0158): Taurine--pyruvate aminotransferase (EC 2.6.1.77)
Operon Csal_0156-Csal_0155-Csal_0154-Csal_0153
  Site: CTGGCCAACC-(12)-CTGGCTCTAT at -155 (score 8.7)
  Csal_0156: Amino acid ABC transporter, extracellular solute-binding protein, family 3
  Csal_0155: Amino acid ABC transporter, permease protein, 3-TM region, His/Glu/Gln/Arg/opine
  Csal_0154: Amino acid ABC transporter, permease protein, 3-TM region, His/Glu/Gln/Arg/opine
  Csal_0153: Amino acid ABC transporter, ATP-binding protein

Regulon: TauR regulon
Biological process: Taurine utilization
Effector: Taurine
Regulator family: GntR/MocR
Regulator locus tag: Csal_0157
Regulog: TauR - Oceanospirillales/Alteromonadales
